Organism: Rickettsia massiliae (strain Mtu5)

Member: Ubiquinone/menaquinone biosynthesis C-methyltransferase UbiE, gene ubiE (RMA_1069), UniProt A8F2G9, EC 2.1.1.163, 2.1.1.201
  a 2-demethylmenaquinol + S-adenosyl-L-methionine = a menaquinol + S-adenosyl-L-homocysteine + H(+) [RHEA:42640]
  a 2-methoxy-6-(all-trans-polyprenyl)benzene-1,4-diol + S-adenosyl-L-methionine = a 5-methoxy-2-methyl-3-(all-trans-polyprenyl)benzene-1,4-diol + S-adenosyl-L-homocysteine + H(+) [RHEA:28286]
  Evidence for the pathway: by sequence model

Pathway: ubiquinone biosynthesis (cofactor biosynthesis) in Rickettsia massiliae (strain Mtu5).
